Silicon
Homo sapiens, Comparative Toxicogenomics Database, MeSH D012825

Silicon analog results in increased expression of mRNA:
- HMOX1 (PMID 22263782)

Interactions in context:
- LGALS3 protein affects the reaction [[Silicon Dioxide results in increased abundance of Silicon] which results in increased expression of ACTA2 protein] (PMID 39353502)
- [Silicon Dioxide results in increased abundance of Silicon] which results in increased expression of ACTA2 protein (PMID 39353502)
- LGALS3 protein affects the reaction [[Silicon Dioxide results in increased abundance of Silicon] which results in increased phosphorylation of AKT1 protein] (PMID 39353502)
- [Silicon Dioxide results in increased abundance of Silicon] which results in increased phosphorylation of AKT1 protein (PMID 39353502)
- BMI1 protein results in decreased susceptibility to Silicon (PMID 35288261)
- LGALS3 protein affects the reaction [[Silicon Dioxide results in increased abundance of Silicon] which results in increased expression of CDH2 protein] (PMID 39353502)
- [Silicon Dioxide results in increased abundance of Silicon] which results in increased expression of CDH2 protein (PMID 39353502)
- LGALS3 protein affects the reaction [[Silicon Dioxide results in increased abundance of Silicon] which results in decreased expression of CDH5 protein] (PMID 39353502)
- [Silicon Dioxide results in increased abundance of Silicon] which results in decreased expression of CDH5 protein (PMID 39353502)
- Acetylcysteine inhibits the reaction [Silicon analog results in increased expression of HMOX1 mRNA] (PMID 22263782)
- LGALS3 protein affects the reaction [[Silicon Dioxide results in increased abundance of Silicon] which results in increased expression of SNAI1 protein] (PMID 39353502)
- LGALS3 protein affects the reaction [[Silicon Dioxide results in increased abundance of Silicon] which results in increased phosphorylation of PIK3R1 protein] (PMID 39353502)
- [Silicon Dioxide results in increased abundance of Silicon] which results in increased expression of LGALS3 protein (PMID 39353502)
- [Silicon Dioxide results in increased abundance of Silicon] which results in increased phosphorylation of PIK3R1 protein (PMID 39353502)
- [Silicon Dioxide results in increased abundance of Silicon] which results in increased expression of SNAI1 protein (PMID 39353502)

Effects on cell and tissue processes:
- [Silicon Dioxide results in increased abundance of Silicon] which results in increased epithelial to mesenchymal transition, in Human Umbilical Vein Endothelial Cells (PMID 39353502)
- Silicon results in increased methylation, in Blood (PMID 24273195)
